Reaction: NADH + L-2-Amino-3-oxobutoxamate = L-Threonine hydroxamate + NAD(+)
Not balanced or not checked.

The same reaction in each source database:
- SABIO-RK: NAD+ + L-Threonine hydroxamate = NADH + H+ + L-2-Amino-3-oxobutoxamate

Names: L-threonine 3-dehydrogenase
EC numbers: 1.1.1.103 (L-threonine 3-dehydrogenase)
Source identifiers: SABIO-RK 7232
MetaNetX MNXR133304
